Compound: 4,5alpha-Dihydro-2-(hydroxymethylene)testosterone
KEGG compound C14628
Also called: 17beta-Hydroxy-2-hydroxymethylene-5alpha-androstan-3-one

[Properties]
* Formula: C20H30O3
* Exact mass: 318.2195
* Mol weight: 318.4504

[Cross-references]
* CAS: 4033-95-8
* PubChem: 17395628
* ChEBI: 34375
* NIKKAJI: J2.788.580B
